EC 3.4.22.B27: calpain 7 (BRENDA)
Reaction: broad endopeptidase specificity
Class: Hydrolases > Acting on peptide bonds (peptidases) > Cysteine endopeptidases
Synonyms: calpain 7/PalBH, calpain-7, capn 7, CAPN7, CL7, PalB homolog, PalBH

Protein in Homo sapiens: CAPN7 (Q7Z479), CAPN7 (Q9Y6W3) [Boeckmann 2003]; CAPN7 (Q7Z479) [Strausberg R.L.; Feingold E.A.; Grouse L.H.; Derge J.G.; et al. 2002]; CAPN7 (Q9Y6W3) [Futai 2001, Osako 2010, Maemoto 2013, Maemoto 2014]; studied in [Yorikawa 2008, Maemoto 2011]
Reaction and mechanism in Homo sapiens: broad endopeptidase specificity (the cleavage site of calpain-7 is P4-LLAK-P1 and P1'-KEGITGP-P7') [Maemoto 2013]
Natural substrates and products in Homo sapiens: calpain 7 plays roles in the endosomal pathway by interacting with a subset of ESCRT-III-related proteins [Yorikawa 2008]; increased sodium tolerance-1 protein + H2O -> ? [Osako 2010, Maemoto 2011]; GST-MIM protein enhances the autolysis of purified Strep-tagged monomeric green fluorescent protein-fused calpain 7. Calpain 7 is activated in the endosomal sorting complex required for transport system [Osako 2010]; C-terminal deletion mutants of charged multivesicular body protein 1B enhances autolytic activity of calpain-7 in cells [Maemoto 2011]; the enzyme interacts with a subset of endosomal sorting complex required for transport (ESCRT)-III and ESCRT-III-related proteins, including charged multivesicular body protein 1 [Maemoto 2014]
Substrates and products in Homo sapiens: peptide + H2O -> hydrolyzed peptide [Boeckmann 2003, Strausberg R.L.; Feingold E.A.; Grouse L.H.; Derge J.G.; et al. 2002, Futai 2001]; C-terminally truncated ALG-2-interacting protein X + H2O -> ? (limited proteolysis of C-terminally truncated ALG-2-interacting protein X , but not full-length ALIX. Importance of the CHMP4-ALIX interaction for ALIX truncated mutant cleavage, CHMP4 proteins are part of the ESCRT system) [Maemoto 2013]; domain 1 of calpastatin-Bro1 domain fuion protein + H2O -> ? (the calpain-7 cleavage site is located between ELLAK (207-211) and KEGIT(212-216) at the C-terminal border of sub-domain B) [Maemoto 2013]; calpain-7 performs autolysis, ESCRT proteins enhance the calpain-7 autolysis. Engineered FLAG-tagged casein-Bro1 domain is no substrate [Maemoto 2013]
Metals and ions in Homo sapiens: Ca2+ (dependent on) [Maemoto 2013, Maemoto 2014]
Activators (+) in Homo sapiens: endosomal sorting complex required for transport (ESCRT) system proteins increase the enzyme activity and autolysis, overview [Maemoto 2013]
Function in Homo sapiens: importance of not only the N-terminal microtubule-interacting and trafficking domains but also the C-terminal C2 domain-like domains for proteolytic activity of the enzyme [Maemoto 2013]; malfunction (epidermal growth factor receptor degradation is slightly delayed in CAPN7-knockdown HeLa cells, the effect can be reversed by re-expression of wild-type enzyme CAPN7 but not a protease-inactive mutant) [Maemoto 2014]; calpain-7 is a unique intracellular cysteine protease that has a tandem repeat of microtubule interacting and trafficking domains and lacks a penta-EF-hand domain. The catalytic residues are C290, H458 and N478 [Maemoto 2014]; physiological function (the enzyme is involved in membrane trafficking. The proteolytic activity of CAPN7 is important for the acceleration of epidermal growth factor receptor degradation via the endosomal sorting pathway utilizing a part of the endosomal sorting complex required for transport, ESCRT, system) [Maemoto 2014]
Localisation in Homo sapiens: nucleus [Boeckmann 2003, Futai 2001]; endosome membrane [Maemoto 2013]; endosome membrane (the enzyme functions on the endosomal membranes. Involvement of IST1 in mobilization of the enzyme to epidermal growth factor receptor-positive endosomes) [Maemoto 2014]; intracellular [Maemoto 2014]
Source tissue in Homo sapiens: brain [Boeckmann 2003, Strausberg R.L.; Feingold E.A.; Grouse L.H.; Derge J.G.; et al. 2002]; HeLa cell [Maemoto 2014]
Variants in Homo sapiens: C290A (active site mutant) [Osako 2010]; C290S (the mutant shows no autolytic activity) [Osako 2010]; C290S (site-directed mutagenesis, active site mutant, catalytically inactive mutant) [Maemoto 2013]; C290S (site-directed mutagenesis, catalytically inactive mutant, the mGFP-CAPN7C290S mutant exhibits dominant-negative effects on epidermal growth factor receptor degradation) [Maemoto 2014]
Subunits in Homo sapiens: x * 100000, SDS-PAGE [Maemoto 2011]; the enzyme possesses two MIT domains (MITa and MITb) at its N-terminus, a catalytic cysteine protease domain that is composed of PC-1 and PC-2 in the middle, and two CBSW, calpain-type beta-sandwich domains (CBSW) at its C-terminus [Maemoto 2014]
Molecular weight in Homo sapiens: 100000 Da (x * 100000, SDS-PAGE) [Maemoto 2011]
Cloning in Homo sapiens: expression in COS cells [Futai 2001]; stable HEK293T transfectants of Strep-tagged calpain 7 [Yorikawa 2008]; expressed in HEK293T cells [Osako 2010]; recombinant expression of GFP-tagged enzyme, recombinant overexpression of wild-type and mutant enzymes in HEK-293T cells, coexpression with FLAG-tagged full-length and C-terminally truncated ALG-2-interacting protein X [Maemoto 2013]; recombinant expression of wild-type enzyme and monomeric GFP-tagged protease-inactive CAPN7 mutant C290S in HeLa cells. The monomeric GFP-tagged inactive CAPN7 mutant C290S is mobilized to EGFR-positive endosomes upon epidermal growth factor stimulation in HeLa cells [Maemoto 2014]
Purification in Homo sapiens: glutathione-Sepharose beads chromatography and Strep-Tactin Sepharose beads chromatography [Osako 2010]
Names used in Homo sapiens: calpain 7/PalBH [Yorikawa 2008]; PalBH [Yorikawa 2008]; calpain-7 [Maemoto 2011, Maemoto 2013, Maemoto 2014]; CL7 [Maemoto 2011]; CAPN7 [Maemoto 2013, Maemoto 2014]

Protein in Mus musculus: Capn7 (Q9R1S8) [Boeckmann 2003, Futai 2001, Franz 1999]
Substrates and products in Mus musculus: peptide + H2O -> hydrolyzed peptide [Boeckmann 2003, Futai 2001, Franz 1999]
Localisation in Mus musculus: nucleus [Boeckmann 2003, Futai 2001]
Cloning in Mus musculus: expression in COS cells [Futai 2001]

References:
[Boeckmann 2003] Boeckmann, B.; Bairoch, A.; Apweiler, R.; Blatter, M.C.; Estreicher, A.; Gasteiger, E.; Martin M.J.; Michoud, K.; O'Donovan, C.; Phan, I.; Pilbout, S.; Schneider, M. The SWISS-PROT protein knowledgebase and its supplement TrEMBL (2003), Nucleic Acids Res., 31, 365-370.
[Strausberg R.L.; Feingold E.A.; Grouse L.H.; Derge J.G.; et al. 2002] Strausberg R.L.; Feingold E.A.; Grouse L.H.; Derge J.G.; et al. Generation and initial analysis of more than 15,000 full-length human and mouse cDNA sequences (2002), Proc. Natl. Acad. Sci. USA, 99, 16899-16903.
[Futai 2001] Futai, E.; Kubo, T.; Sorimachi, H.; Suzuki, K.; Maeda, T. Molecular cloning of PalBH, a mammalian homologue of the Aspergillus atypical calpain PALB. (2001), Biochim. Biophys. Acta, 1517, 316-319.
[Franz 1999] Franz, T.; Vingron, M.; Boehm, T.; Dear.T.N. Capn7: a highly divergent vertebrate calpain with a novel C-terminal domain (1999), Mamm. Genome, 10, 318-321.
[Yorikawa 2008] Yorikawa, C.; Takaya, E.; Osako, Y.; Tanaka, R.; Terasawa, Y.; Hamakubo, T.; Mochizuki, Y.; Iwanari, H.; Kodama, T.; Maeda, T.; Hitomi, K.; Shibata, H.; Maki, M. Human calpain 7/PalBH associates with a subset of ESCRT-III-related proteins in its N-terminal region and partly localizes to endocytic membrane compartments (2008), J. Biochem., 143, 731-745.
[Osako 2010] Osako, Y.; Maemoto, Y.; Tanaka, R.; Suzuki, H.; Shibata, H.; Maki, M. Autolytic activity of human calpain 7 is enhanced by ESCRT-III-related protein IST1 through MIT-MIM interaction (2010), FEBS J., 277, 4412-4426.
[Maemoto 2011] Maemoto, Y.; Osako, Y.; Goto, E.; Nozawa, E.; Shibata, H.; Maki, M. Calpain-7 binds to CHMP1B at its second alpha-helical region and forms a ternary complex with IST1 (2011), J. Biochem., 150, 411-421.
[Maemoto 2013] Maemoto, Y.; Kiso, S.; Shibata, H.; Maki, M. Analysis of limited proteolytic activity of calpain-7 using non-physiological substrates in mammalian cells (2013), FEBS J., 280, 2594-2607.
[Maemoto 2014] Maemoto, Y.; Ono, Y.; Kiso, S.; Shibata, H.; Takahara, T.; Sorimachi, H.; Maki, M. Involvement of calpain-7 in epidermal growth factor receptor degradation via the endosomal sorting pathway (2014), FEBS J., 281, 3642-3655.